Pathway figure: Metabolic features of innate lymphoid cells
Paper: Metabolic features of innate lymphoid cells. Huiyang Yu, et al. J Exp Med. 2022 Nov 7;219(11):e20221140. PMC9617479, F1
Automatic matches of the figure's words to Homo sapiens gene names (unchecked): CS, ACLY, GLS, ACAT1

Caption: Key metabolic pathways and factors in energy generation and biosynthesis. Glucose metabolism starts with glycolysis. In the cytoplasm, glucose is converted into glucose-6-phosphate (G-6-P) catalyzed by HK and finally into pyruvate. Glycolysis also provides intermediates for the pentose-phosphate pathway (PPP), providing ribose as precursors for DNA and RNA synthesis, as well as nicotinamide adenine dinucleotide phosphate (NADPH) production. Pyruvate is transported into the mitochondria, where it is then converted into acetyl-CoA, catalyzed by pyruvate dehydrogenase (PDH). Acetyl-CoA enters the TCA cycle in mitochondria and forms citrate by reacting with oxaloacetate (OAA). Nicotinamide adenine dinucleotide (NADH) and flavin adenine dinucleotide (FADH2) are generated and then used to produce ATP via electron transport chain (ETC) in the process of OXPHOS. The need for ATP to generate energy is fundamental in both quiescent and activated immune cells (). Increased aerobic glycolysis, also known as the Warburg effect, refers to the preferential use of glycolysis for ATP generation when sufficient oxygen is available, and is often associated with rapid cell proliferation (). Alteration of these pathways can influence the pro-inflammatory cytokines secreted by immune cells, especially macrophages, and trigger inflammatory responses that may be amplified by feedback loops and result in chronic disease (). Fatty acids can also fuel TCA cycle and OXPHOS to produce ATP. Fatty acids are converted into fatty acyl-CoA, catalyzed by fatty acyl-CoA synthetase (ACS) and CPT I (), and then experience β-oxidation (also known as FAO), which converts fatty acyl-CoA into acetyl-CoA. Acetyl-CoA produced in the mitochondria must be transported within the cytosol for lipid synthesis or for other acetylation reactions through the CMS. Two key enzymes in the CMS are the ATP citrate lyase (ACLY), which cleaves citrate into acetyl-CoA and oxaloacetate in the cytosol, and the citrate synthase (CS), which catalyzes acetyl-CoA and oxaloacetate into citrate in the mitochondrion. ACLY links glucose and/or glutamine metabolism with FAS, and it has been shown to be upregulated or activated in response to rapidly proliferating cancer cells (). FAS starts from the carboxylation of acetyl-CoA, catalyzed by ACC1 (). 3-hydroxy-3-methyl glutaryl CoA (HMG-CoA) reductase is a key enzyme in cholesterol synthesis which converts acetyl-CoA into HMG-CoA (). ACAT1 converts excess cellular cholesterol to cholesteryl esters. Statins, the inhibitors of HMG-CoA reductase, are widely used to treat atherosclerosis and have also been shown to reduce the severity of diseases in several preclinical models of auto-immunity and allo-immunity, principally altering helper T cell polarization and differentiation (; ). How such inhibitors that exert systemic influences affect metabolic changes of other immune cell subsets is currently less clear. Amino acids are the building blocks of immune cell life support, contributing to multiple intracellular metabolic pathways. Glutaminase (GLS) is a key enzyme in glutaminolysis, during which glutamine is first converted into glutamate, and then converted into α-ketoglutarate (α-KG), an intermediate metabolite of the TCA cycle. This pathway enables replenishment of substrates for the TCA cycle, a process known as anaplerosis, which is essential to sustain energy production ().
